Sgk3, serum/glucocorticoid regulated kinase 3 (Mus musculus)
============================================================

Lipid-related gene in the LIPID MAPS Proteome Database (LMP005576). Gene ID 170755. UniProt Q9ERE3.

Synonyms: 2510015P22Rik; A330005P07Rik; Cisk; fy; fz
Map Location: 1 A2 1 2.08 cM
EC Number: 2.7.11.1
Catalytic Activity: ATP + a protein = ADP + a phosphoprotein.
Enzyme Regulation: Two specific sites, one in the kinase domain (Thr-320) and the other in the C-terminal regulatory region (Ser- 486), need to be phosphorylated for its full activation.
Function: Serine/threonine-protein kinase which is involved in the regulation of a wide variety of ion channels, membrane transporters, cell growth, proliferation, survival and migration. Up-regulates Na(+) channels: SCNN1A/ENAC and SCN5A, K(+) channels: KCNA3/KV1.3, KCNE1, KCNQ1 and KCNH2/HERG, epithelial Ca(2+) channels: TRPV5 and TRPV6, chloride channel: BSND, creatine transporter: SLC6A8, Na(+)/dicarboxylate cotransporter: SLC13A2/NADC1, Na(+)-dependent phosphate cotransporter: SLC34A2/NAPI-2B, amino acid transporters: SLC1A5/ASCT2 and SLC6A19, glutamate transporters: SLC1A3/EAAT1, SLC1A6/EAAT4 and SLC1A7/EAAT5, glutamate receptors: GRIA1/GLUR1 and GRIK2/GLUR6, Na(+)/H(+) exchanger: SLC9A3/NHE3, and the Na(+)/K(+) ATPase. Plays a role in the regulation of renal tubular phosphate transport and bone density. Phosphorylates NEDD4L and GSK3B. Positively regulates ER transcription activity through phosphorylation of FLII. Negatively regulates the function of ITCH/AIP4 via its phosphorylation and thereby prevents CXCR4 from being efficiently sorted to lysosomes. {ECO:0000269 PubMed:15774535, ECO:0000269 PubMed:15774536, ECO:0000269 PubMed:21113728, ECO:0000269 PubMed:21451460, ECO:0000269 PubMed:21865597}.
Ptm: Activated by phosphorylation on Ser-486 by an unknown kinase (may be mTORC2 but not confirmed), transforming it into a substrate for PDPK1 which then phosphorylates it on Thr-320. {ECO:0000250}.
Similarity: Belongs to the protein kinase superfamily. AGC Ser/Thr protein kinase family. {ECO:0000305}.
Similarity: Contains 1 AGC-kinase C-terminal domain. {ECO:0000305}.
Similarity: Contains 1 protein kinase domain. {ECO:0000255 PROSITE-ProRule:PRU00159}.
Similarity: Contains 1 PX (phox homology) domain. {ECO:0000255 PROSITE-ProRule:PRU00147}.
Subcellular Location: Cytoplasmic vesicle {ECO:0000269 PubMed:21865597}. Early endosome {ECO:0000269 PubMed:21865597}. Recycling endosome {ECO:0000250}. Note=Endosomal localization is a prerequisite for complete kinase activity. It is essential for its colocalization with the kinase responsible for phosphorylating Ser-486 thus allowing PDPK1 phosphorylation of Thr-320 resulting in complete activation of SGK3. Colocalizes with SLC9A3/NHE3 in the recycling endosomes (By similarity). Localized in vesicle-like structures and in the early endosome. {ECO:0000250}.
Subunit: Interacts with GSK3B and FLII. Interacts with PDPK1 in a phosphorylation-dependent manner. {ECO:0000250}.
Tissue Specificity: Widely expressed, predominantly in the heart, spleen and 7-day embryo.
KEGG pathways: FoxO signaling pathway; PI3K-Akt signaling pathway
Reactome pathways: Stimuli-sensing channels
GO function: ATP binding (IEA); phosphatidylinositol binding (IEA); protein serine/threonine kinase activity (IDA)
GO process: negative regulation of extrinsic apoptotic signaling pathway in absence of ligand (IDA)
GO component: cytoplasmic membrane-bounded vesicle (IDA); endosome (IEA)
Domains: AGC-kinase, C-terminal; Phox homologous domain; Protein kinase domain; Protein kinase, ATP binding site; Protein kinase, C-terminal; Protein kinase-like domain; Serine/threonine-protein kinase, active site; Serine/threonine/dual specificity protein kinase, catalytic domain